A KEGG ortholog group

This ortholog is AMP-dependent phosphite dehydrogenase.
KEGG ortholog K28719
Symbol: apdA
EC: 1.20.1.2
